EXO1 (exonuclease 1)
Signalling relations curated in SPIKE. Organism: Homo sapiens.

- Upstream: MYC activates (+) EXO1 by transcription regulation. MYC putative target genes [Zeller 2006, PMID 17093053]
- Upstream: ATM regulates (effect not stated) EXO1 by phosphorylation. In the second paper it was shown that the enzymatic activity of exo1 is lower after the phosphorylation of S714 by ATM, but on the same time the recruitment of RAD51 to the DSB is higher abd needed this phosphrylation, as the S TO A mutation cause a defective recruitment of RAD51 to the area of the DSB. [Bolderson 2009, PMID 20019063] [Matsuoka 2007, PMID 17525332]
- Upstream: ATM inhibits (-) EXO1 by phosphorylation [Bolderson 2009, PMID 20019063]
- Upstream: ATR inhibits (-) EXO1 by phosphorylation [El-Shemerly 2008, PMID 18048416]
- Downstream: EXO1 activates (+) the regulation of ssDNA by DSB, acting on DSB. In Yeast [Nakada 2004, PMID 15509802]
- Downstream: EXO1 activates (+) the regulation of ssDNA by SSB, acting on SSB [Buermeyer 1999, PMID 10690417]
- Downstream: EXO1 activates (+) the regulation of ssDNA by dsDNA, acting on dsDNA [Tsubouchi 2000, PMID 10888664]
- Downstream: EXO1 activates (+) Damage processing. In S.serevisiae !! - but probably also in vertebrates In meiotic cells, the exo1 mutation reduces the processing of DSBs and the frequency of crossing over, but not the frequency of gene conversion. These results suggest that Exo1 functions in the processing of DSB ends and in meiotic crossing over. [Tsubouchi 2000, PMID 10888664]
- Interacts with: PCNA (IP) [PMID 15225546, 16189514]; MLH1 (IP) [PMID 16189514, 18157157]; MSH2 (IP) [PMID 16189514, 18157157]; CFTR (Y2H) [PMID 17145710]